Pathway: 7,8-dihydroneopterin triphosphate biosynthesis
Organism: Brucella abortus (strain S19)

Class: Cofactor biosynthesis

Sub-pathway: 7,8-dihydroneopterin triphosphate from GTP
Step 1 of 1: GTP cyclohydrolase 1, gene folE (BAbS19_I10180), UniProt B2S5T0, EC 3.5.4.16
  GTP + H2O = 7,8-dihydroneopterin 3'-triphosphate + formate + H(+) [RHEA:17473]
  Evidence for the pathway: by sequence model
